Pathway: riboflavin biosynthesis
Organism: Teredinibacter turnerae (strain ATCC 39867 / T7901)

Class: Cofactor biosynthesis

Sub-pathway: 5-amino-6-(D-ribitylamino)uracil from GTP
Step 1 of 4: GTP cyclohydrolase-2, gene ribA (TERTU_3696), UniProt C5BS80, EC 3.5.4.25
  GTP + 4 H2O = 2,5-diamino-6-hydroxy-4-(5-phosphoribosylamino)-pyrimidine + formate + 2 phosphate + 3 H(+) [RHEA:23704]
  Cofactors: Zn(2+)
  Evidence for the pathway: by sequence model

Sub-pathway: riboflavin from 2-hydroxy-3-oxobutyl phosphate and 5-amino-6-(D-ribitylamino)uracil
Step 1 of 2: 6,7-dimethyl-8-ribityllumazine synthase, gene ribH (TERTU_3701), UniProt C5BS85, EC 2.5.1.78
  (2S)-2-hydroxy-3-oxobutyl phosphate + 5-amino-6-(D-ribitylamino)uracil = 6,7-dimethyl-8-(1-D-ribityl)lumazine + phosphate + 2 H2O + H(+) [RHEA:26152]
  Evidence for the pathway: by sequence model
